Phytoene biosynthesis in Narcissus pseudonarcissus (Daffodil)

Class: Carotenoid biosynthesis

Sub-pathway: all-trans-phytoene from geranylgeranyl diphosphate
Step 1 of 1: Phytoene synthase, chloroplastic, gene PSY, UniProt P53797, EC 2.5.1.32
  2 (2E,6E,10E)-geranylgeranyl diphosphate => 15-cis-phytoene + 2 diphosphate [RHEA:34475]
  2 (2E,6E,10E)-geranylgeranyl diphosphate => (1R,2R,3R)-prephytoene diphosphate + diphosphate [RHEA:22296]
  (1R,2R,3R)-prephytoene diphosphate => 15-cis-phytoene + diphosphate [RHEA:34479]
  Location: Plastid, chloroplast. Plastid, chromoplast
